CEBPA: innate immunity interactions
Curated in InnateDB. Organism: Homo sapiens.

- ALOX5AP interacts with CEBPA (physical association; ALOX5AP dna). chromatin immunoprecipitation assay, monocyte, peripheral blood, PMID 12571239; unspecified method, PMID 12571239; electrophoretic mobility supershift assay, monocyte, peripheral blood, PMID 12571239
- CDKN1A interacts with CEBPA (physical association; CDKN1A dna). electrophoretic mobility supershift assay, fibroblast, lung fibroblast, PMID 11818365
- CEBPA interacts with SMARCA2 (physical association). affinity chromatography technology, PMID 16452305; coimmunoprecipitation, epithelial cell, breast adenocarcinoma cell line, PMID 19054766
- CSF2RB interacts with CEBPA (transcriptional regulation; CSF2RB dna). electrophoretic mobility supershift assay, myeloblast, promyelocytic leukemia cell line, PMID 10453008
- CSF3 interacts with CEBPA (physical association; CSF3 dna). unspecified method, PMID 14592978; electrophoretic mobility supershift assay, fibroblast, embryonic fibroblast cell line, PMID 11830484
- CSF3R interacts with CEBPA (physical association). chromatin immunoprecipitation assay, monocyte, histiocytic lymphoma cell, PMID 14734562
- CTNNA1 interacts with CEBPA (physical association; CTNNA1 dna). chromatin immunoprecipitation assay, myeloblast, promyelocytic leukemia cell line, PMID 20371743
- Complex of 4 interactors (physical association; CAMP dna). chromatin immunoprecipitation assay, epithelial cell of lung, lung adenocarcinoma cell line, PMID 25078430
- E2F1 interacts with CEBPA (physical association). coimmunoprecipitation, epithelial cell, pancreatic ductal carcinoma cell, PMID 19035457
- EPHX1 interacts with CEBPA (physical association; EPHX1 dna). electrophoretic mobility supershift assay, hepatocyte, hepatoma cell line, PMID 15150264
- ITGAX interacts with CEBPA (physical association). electrophoretic mobility supershift assay, monocyte, histiocytic lymphoma cell, PMID 9360988
- LTF interacts with CEBPA (physical association; LTF dna). unspecified method, PMID 10845904; electrophoretic mobility supershift assay, epithelial cell, embryonic kidney cell line, PMID 15588942; chromatin immunoprecipitation assay, promyelocytic leukemia cell line, PMID 12522000
- MIR223 interacts with CEBPA (physical association; MIR223 dna). chromatin immunoprecipitation assays, promyelocyte, promyelocytic leukemia cell line, PMID 16325577; unspecified method, PMID 16325577
- MXD1 interacts with CEBPA (physical association; MXD1 dna). chromatin immunoprecipitation assay, monocyte, histiocytic lymphoma cell, PMID 18203738
- NCOA6 interacts with CEBPA (physical association). anti bait coimmunoprecipitation, myeloblast, promyelocytic leukemia cell line, PMID 11302752; affinity chromatography technology, PMID 11302752
- NFATC4 interacts with CEBPA (physical association). anti tag coimmunoprecipitation, fibroblast, kidney cell line, PMID 20392859; affinity chromatography technology, PMID 20385772
- NFYA interacts with CEBPA (physical association). anti bait coimmunoprecipitation, hepatocyte, hepatoma cell line, PMID 15150264
- NQO2 interacts with CEBPA (physical association). anti bait coimmunoprecipitation, myeloblast, promyelocytic leukemia cell line, PMID 24142791
- REL interacts with CEBPA (physical association; CEBPA dna). chromatin immunoprecipitation assay, squamous epithelial cell, head and neck squamous cell carcinoma cell line, PMID 27132513
- TLR9 interacts with CEBPA (physical association). electrophoretic mobility shift assay, PMID 15294971
- TP63 interacts with CEBPA (physical association; CEBPA dna). chromatin immunoprecipitation assay, squamous epithelial cell, head and neck squamous cell carcinoma cell line, PMID 27132513
- TP73 interacts with CEBPA (physical association; CEBPA dna). chromatin immunoprecipitation assay, squamous epithelial cell, head and neck squamous cell carcinoma cell line, PMID 27132513
- VDR interacts with CEBPA (physical association; VDR dna). chromatin immunoprecipitation assay, epithelial cell, breast adenocarcinoma cell line, PMID 19054766